4-hydroxyestrone
Macaca mulatta, Comparative Toxicogenomics Database, MeSH C026418

Interactions in context:
- UGT2B9*2 protein results in increased glucuronidation of 4-hydroxyestrone (PMID 15130782)
